Organism: Homo sapiens

Regulation collected from pathway and interaction resources:
Binding partners, no direction known: SNAP25 [HPRD, SPIKE; PMID 16169070, 17145710]

Intercellular roles and location: intracellular, peripheral, plasma membrane, transmembrane

Target: PRRT2
Identifier: Q7Z6L0
Protein name: Proline-rich transmembrane protein 2